# GAT1
Class: transporter
Family: GABA transporter subfamily
Genes: human SLC6A1; mouse Slc6a1; rat Slc6a1

Ligands:
- Approved drug: tiagabine (inhibitor, inhibition, selective; pIC50 7.2; human; PMID 7851497)
- (R)-EF-1520 (inhibitor, inhibition, selective; pIC50 5.1-5.4; human)
- (R/S) EF-1500 (inhibitor, inhibition, selective; pIC50 4.9-5.7; human)
- (S)-EF-1520 (inhibitor, inhibition, selective; pIC50 3.6-3.9; human)
- CI-966 (inhibitor, inhibition, selective; pIC50 6.6; human; PMID 7851497)
- E2730 (inhibitor, inhibition, selective; pIC50 6.0; human; PMID 37052238)
- E2730 (inhibitor, inhibition; pKd 6.2; human; PMID 37052238)
- LU32-176B (inhibitor, inhibition, selective; pIC50 5.4; mouse; PMID 15550575)
- NNC-711 (inhibitor, inhibition, selective; pIC50 7.4; human; PMID 7851497)
- SKF89976A (inhibitor, inhibition, selective; pIC50 6.9; human)
- [3H]tiagabine (inhibitor, inhibition, non-selective; human)